cyanohydrin beta-glucosyltransferase
Rhea reaction RHEA:12853

Enzyme classification: EC 2.4.1.85, cyanohydrin beta-glucosyltransferase
Equation: (S)-4-hydroxymandelonitrile + UDP-alpha-D-glucose = dhurrin + UDP + H(+)
Left side:
- (S)-4-hydroxymandelonitrile: CHEBI:16660; formula C8H7NO2, charge 0; SMILES N#C[C@@H](O)c1ccc(O)cc1
- UDP-alpha-D-glucose [UDP-α-D-glucose(2−)]: CHEBI:58885; formula C15H22N2O17P2, charge -2; SMILES O=c1ccn([C@@H]2O[C@H](COP(=O)([O-])OP(=O)([O-])O[C@H]3O[C@H](CO)[C@@H](O)[C@H](O)[C@H]3O)[C@@H](O)[C@H]2O)c(=O)[nH]1
Right side:
- dhurrin [(S)-4-hydroxymandelonitrile β-D-glucoside]: CHEBI:27826; formula C14H17NO7, charge 0; SMILES N#C[C@@H](O[C@@H]1O[C@H](CO)[C@@H](O)[C@H](O)[C@H]1O)c1ccc(O)cc1
- UDP [UDP(3−)]: CHEBI:58223; formula C9H11N2O12P2, charge -3; SMILES O=c1ccn([C@@H]2O[C@H](COP(=O)([O-])OP(=O)([O-])[O-])[C@@H](O)[C@H]2O)c(=O)[nH]1
- H(+) [hydron]: CHEBI:15378; formula H, charge 1; SMILES [H+]
Reaction SMILES (left to right): N#C[C@@H](O)C1=CC=C(O)C=C1.O=C1C=CN([C@@H]2O[C@H](COP(=O)([O-])OP(=O)([O-])O[C@H]3O[C@H](CO)[C@@H](O)[C@H](O)[C@H]3O)[C@@H](O)[C@H]2O)C(=O)N1>>N#C[C@@H](O[C@@H]1O[C@H](CO)[C@@H](O)[C@H](O)[C@H]1O)C1=CC=C(O)C=C1.O=C1C=CN([C@@H]2O[C@H](COP(=O)([O-])OP(=O)([O-])[O-])[C@@H](O)[C@H]2O)C(=O)N1.[H+]
Status: approved, chemically balanced.
Gene Ontology function: GO:0047792 cyanohydrin beta-glucosyltransferase activity
Cross-references: KEGG R04296; MetaCyc RXN-743

Enzymes curated in Swiss-Prot (1 proteins, 1 organisms):
- Sorghum bicolor (Sorghum) (Sorghum vulgare): UGT85B1, UDP-glucose:p-hydroxymandelonitrile O-glucosyltransferase (Q9SBL1; physiological direction left-to-right; experimental; PMID:10585420, PMID:12946413, PMID:4416442)

Literature: PMID:15665094, PMID:16169969, PMID:12946413, PMID:12114576, PMID:10585420
